Ddx1: innate immunity interactions
Curated in InnateDB. Organism: Mus musculus.

- Eed physically associates with Ddx1 (physical association). coimmunoprecipitation, stem cell, embryo, PMID 24457600